DDX46: pathway-derived functional interactions
Reactome functional interaction network. Organism: Homo sapiens.

DDX46 acts on [catalysis, same complex, shared input] ACIN1, AQR, BCAS2, BUD13, BUD31, C9ORF78, CACTIN, CASC3, CCDC12, CDC5L, CRNKL1, CTNNBL1, CWC15, CWC22, CWC25, CWC27, CWF19L2, DDX41, DHX16, DHX35, DHX38, DHX8, EIF4A3, FAM32A, FAM50A, GCFC2, GPATCH1, GPKOW, HSPA8, ISY1, LENG1, MAGOH, MAGOHB, MFAP1, NKAP, NSRP1, PLRG1, PNN, PPIE, PPIG, PPIL1, PPIL2, PPIL3, PPIL4, PPWD1, PRCC, PRKRIP1, PRPF18, PRPF19, PRPF38A, RBM22, RBM8A, RBMX2, RNF113A, RNPS1, SAP18, SDE2, SLU7, SNIP1, SNW1, STEEP1, SYF2, TFIP11, UBL5, UPF3B, WBP4, WDR70, XAB2, YJU2, ZMAT2, ZNF830.
DDX46 acts on and is acted on by [catalysis, same complex, shared input] DHX15, PQBP1, WBP11.
DDX46 is acted on by [catalysis, same complex, shared input] DDX5, DHX9, FUS, GTF2F1, GTF2F2, HNRNPA1, HNRNPA2B1, HNRNPA3, HNRNPC, HNRNPD, HNRNPF, HNRNPH1, HNRNPH2, HNRNPK, HNRNPL, HNRNPM, HNRNPR, HNRNPU, HTATSF1, NCBP1, NCBP2, PCBP1, PCBP2, POLR2A, POLR2B, POLR2C, POLR2D, POLR2E, POLR2F, POLR2G, POLR2H, POLR2I, POLR2J, POLR2K, POLR2L, PRPF40A, PTBP1, RBM10, RBM25, RBM39, RBMX, SNRNP70, SNRPA, SNRPB, SNRPC, SNRPD1, SNRPD2, SNRPD3, SNRPE, SNRPF, SNRPG, SRRM2, SRRT, SRSF1, SRSF10, SRSF11, SRSF12, SRSF2, SRSF3, SRSF4, SRSF5, SRSF6, SRSF7, SRSF8, SRSF9, SUGP1, TRA2B, U2AF1, U2AF1L4, U2AF2, YBX1.
DDX46 is acted on by [catalysis, shared input] LUC7L3, RBM7, SF1.
DDX46 is functionally linked, without direction, to [same complex, shared input] ALYREF, CCAR1, CDC40, DDX23, DDX39B, DNAJC8, EFTUD2, IK, LSM2, LSM3, LSM4, LSM5, LSM6, LSM7, LSM8, MTREX, PPIH, PPP1R8, PRP4K, PRPF3, PRPF31, PRPF4, PRPF6, PRPF8, RBM42, RBM5, SART1, SMU1, SNRNP200, SNRNP27, SNRNP40, SNU13, SRRM1, TCERG1, TXNL4A, USP39.
DDX46 is functionally linked, without direction, to [same complex] CD2BP2, CHERP, CLP1, CPSF1, CPSF2, CPSF3, CPSF4, CPSF6, CPSF7, CSTF1, CSTF2, CSTF2T, CSTF3, DDX42, ELAVL1, ELAVL2, FIP1L1, HNRNPA0, HNRNPUL1, NUDT21, PABPN1, PAPOLA, PCF11, PHF5A, PUF60, RBM17, SF3A1, SF3A2, SF3A3, SF3B1, SF3B2, SF3B3, SF3B4, SF3B5, SF3B6, SMNDC1, SNRPA1, SNRPB2, SNRPN, SYMPK, U2SURP, WDR33.